Paraquat
Chlorocebus aethiops, Comparative Toxicogenomics Database, MeSH D010269

Interactions in context:
- epoxomicin affects the reaction [APEH protein affects the susceptibility to Paraquat] (PMID 15464994)
